An enzyme

Reaction:
[peptide]-(2S)-2-hydroxyglycine = [peptide]-amide + glyoxylate

Reactions in KEGG:
[Peptide]-(2S)-2-hydroxyglycine <=> [Peptide]-amide + Glyoxylate (R03874)

Substrates:
[peptide]-(2S)-2-hydroxyglycine

Products:
[peptide]-amide; glyoxylate

The enzyme described above: peptidylamidoglycolate lyase
EC 4.3.2.5
Class: Lyases > Carbon-nitrogen lyases > Amidine-lyases
Systematic name: [peptide]-(2S)-2-hydroxyglycine peptidyl-amide-lyase (glyoxylate-forming)
Also called: alpha-hydroxyglycine amidating dealkylase; peptidyl-alpha-hydroxyglycine alpha-amidating lyase; HGAD; PGL; PAL; peptidylamidoglycolate peptidylamide-lyase

Comment:
Requires zinc. The enzyme acts on the product of the reaction catalysed by EC 1.14.17.3 peptidylglycine monooxygenase, thus removing a terminal glycine residue and leaving a des-glycine peptide amide. In mammals, the two activities are part of a bifunctional protein.

Orthologs:
peptidylglycine monooxygenase / peptidylamidoglycolate lyase (PAM, K24006): human PAM
peptidylamidoglycolate lyase (PAL, K18200)

History:
EC 4.3.2.5 created 1992, modified 2019

References:
Katopodis AG et al. A novel enzyme from bovine neurointermediate pituitary catalyzes dealkylation of alpha-hydroxyglycine derivatives, thereby functioning sequentially with peptidylglycine alpha-amidating monooxygenase in peptide amidation. Biochemistry 29:6115-20 (1990) PMID:2207061
Bell J et al. Structural and functional investigations on the role of zinc in bifunctional rat  peptidylglycine alpha-amidating enzyme. Biochemistry 36:16239-46 (1997) PMID:9405058
